Alpha-1,2-mannosyltransferase ALG9 (gene ALG9, UniProt Q9H6U8, HMDBP11610, locus 11q23); also called Asparagine-linked glycosylation protein 9 homolog, Disrupted in bipolar disorder protein 1, Dol-P-Man:Man(6)GlcNAc(2)-PP-Dol alpha-1,2-mannosyltransferase, Dol-P-Man:Man(8)GlcNAc(2)-PP-Dol alpha-1,2-mannosyltransferase

Organism: Homo sapiens
EC: 2.4.1.259, 2.4.1.261
Specific function: Catalyzes the transfer of mannose from Dol-P-Man to lipid-linked oligosaccharides.

Reactions:
Dolichyl phosphate D-mannose + D-Man-alpha-(1->2)-D-Man-alpha-(1->2)-D-Man-alpha-(1->3)-(D-Man-alpha-(1->3)-D-Man-alpha-(1->6))-D-Man-beta-(1->4)-D-GlcNAc-beta-(1->4)-D-GlcNAc-diphosphodolichol = D-Man-alpha-(1->2)-D-Man-alpha-(1->2)-D-Man-alpha-(1->3)-(D-Man-alpha-(1->2)-D-Man-alpha-(1->3)-D-Man-alpha-(1->6))-D-Man-beta-(1->4)-D-GlcNAc-beta-(1->4)-D-GlcNAc-diphosphodolichol + Dolichol-20 (experimental data)
Dolichyl phosphate D-mannose + D-Man-alpha-(1->2)-D-Man-alpha-(1->2)-D-Man-alpha-(1->3)-(D-Man-alpha-(1->2)-D-Man-alpha-(1->3)-(D-Man-alpha-(1->6))-D-Man-alpha-(1->6))-D-Man-beta-(1->4)-D-GlcNAc-beta-(1->4)-D-GlcNAc-diphosphodolichol = D-Man-alpha-(1->2)-D-Man-alpha-(1->2)-D-Man-alpha-(1->3)-[D-Man-alpha-(1->2)-D-Man-alpha-(1->3)-(D-Man-alpha-(1->2)-D-Man-alpha-(1->6))-D-Man-alpha-(1->6)]-D-Man-beta-(1->4)-D-GlcNAc-beta-(1->4)-D-GlcNAc-diphosphodolichol + Dolichol-20 (experimental data)
Dolichyl phosphate D-mannose+ = Dolichyl phosphate+ (experimental data; R06259)
Dolichyl phosphate D-mannose+ = Dolichyl phosphate+ (experimental data; R06261)

Associated metabolites:
Dolichyl phosphate D-mannose; Dolichol-20

Pathways:
N-Glycan biosynthesis (map00510); protein glycosylation

Gene Ontology:
Biological process: GPI anchor biosynthetic process; dolichol-linked oligosaccharide biosynthetic process; post-translational protein modification; protein N-linked glycosylation via asparagine
Cellular component: endoplasmic reticulum membrane; intrinsic to endoplasmic reticulum membrane; integral to membrane
Molecular function: dol-P-Man:Man(6)GlcNAc(2)-PP-Dol alpha-1,2-mannosyltransferase activity; dol-P-Man:Man(8)GlcNAc(2)-PP-Dol alpha-1,2-mannosyltransferase activity